BioModels BIOMD0000000203: Chickarmane2006 - Stem cell switch reversible

Organism: Homo sapiens; Mus musculus
Publication: PMID 16978048
Annotated as: GO:0048863

Chickarmane2006 - Stem cell switch reversible
Kinetic modeling approach of the transcriptional dynamics of the embryonic stem cell switch.
This model is described in the article:
Transcriptional dynamics of the embryonic stem cell switch.
Chickarmane V, Troein C, Nuber UA, Sauro HM, Peterson C
PLoS Computational Biology. 2006; 2(9):e123
Abstract:
Recent ChIP experiments of human and mouse embryonic stem cells have elucidated the architecture of the transcriptional regulatory circuitry responsible for cell determination, which involves the transcription factors OCT4, SOX2, and NANOG. In addition to regulating each other through feedback loops, these genes also regulate downstream target genes involved in the maintenance and differentiation of embryonic stem cells. A search for the OCT4-SOX2-NANOG network motif in other species reveals that it is unique to mammals. With a kinetic modeling approach, we ascribe function to the observed OCT4-SOX2-NANOG network by making plausible assumptions about the interactions between the transcription factors at the gene promoter binding sites and RNA polymerase (RNAP), at each of the three genes as well as at the target genes. We identify a bistable switch in the network, which arises due to several positive feedback loops, and is switched on/off by input environmental signals. The switch stabilizes the expression levels of the three genes, and through their regulatory roles on the downstream target genes, leads to a binary decision: when OCT4, SOX2, and NANOG are expressed and the switch is on, the self-renewal genes are on and the differentiation genes are off. The opposite holds when the switch is off. The model is extremely robust to parameter changes. In addition to providing a self-consistent picture of the transcriptional circuit, the model generates several predictions. Increasing the binding strength of NANOG to OCT4 and SOX2, or increasing its basal transcriptional rate, leads to an irreversible bistable switch: the switch remains on even when the activating signal is removed. Hence, the stem cell can be manipulated to be self-renewing without the requirement of input signals. We also suggest tests that could discriminate between a variety of feedforward regulation architectures of the target genes by OCT4, SOX2, and NANOG.

Compartments: compartment (size 1) GO:0005623

Species
- OCT4_Gene: initial 0; fixed; Ensembl ENSG00000204531; UniProt Q01860 POU5F1
- NANOG_Gene: initial 0; fixed; Ensembl ENSG00000176654; UniProt Q8N7R0 NANOGP1
- SOX2_Gene: initial 0; fixed; Ensembl ENSG00000165661; UniProt Q6ZRP7 QSOX2
- targetGene: initial 0.01; fixed
- degradation: initial 0; fixed
- p53: initial 0; fixed; UniProt P04637 TP53
- A: initial 10; fixed; GO:0042813
- OCT4: initial 0.01; UniProt Q01860 POU5F1
- SOX2: initial 0.01; UniProt Q6ZRP7 QSOX2
- NANOG: initial 0.01; UniProt Q8N7R0 NANOGP1
- OCT4_SOX2: initial 0.1; UniProt Q01860 POU5F1; UniProt Q6ZRP7 QSOX2
- Protein: initial 0

Reactions
1. J0: OCT4_Gene => OCT4
   modifiers: A (raises the rate), OCT4_SOX2, NANOG (raises the rate)
   rate = (eta1 + a1 * A + a2 * OCT4_SOX2 + a3 * OCT4_SOX2 * NANOG) / (1 + eta1 / f + b1 * A + b2 * OCT4_SOX2 + b3 * OCT4_SOX2 * NANOG)
   GO:0010467
2. J1: OCT4 => degradation
   rate = gamma1 * OCT4
   GO:0030163
3. J2: NANOG_Gene => NANOG
   modifiers: OCT4_SOX2 (raises the rate), p53 (lowers the rate)
   rate = (eta5 + e1 * OCT4_SOX2 + e2 * OCT4_SOX2 * NANOG) / (1 + eta5 / f + f2 * OCT4_SOX2 + f1 * OCT4_SOX2 * NANOG + f3 * p53)
   GO:0010467
4. J3: NANOG => degradation
   rate = gamma2 * NANOG
   GO:0030163
5. J4: OCT4 + SOX2 => OCT4_SOX2
   rate = k1c * OCT4 * SOX2 - k2c * OCT4_SOX2
   GO:0006461
6. J5: OCT4_SOX2 => degradation
   rate = k3c * OCT4_SOX2
   GO:0030163
7. J6: SOX2_Gene => SOX2
   modifiers: A (raises the rate), OCT4_SOX2, NANOG (raises the rate)
   rate = (eta3 + c1 * A + c2 * OCT4_SOX2 + c3 * OCT4_SOX2 * NANOG) / (1 + eta3 / f + d1 * A + d2 * OCT4_SOX2 + d3 * OCT4_SOX2 * NANOG)
   GO:0010467
8. J7: SOX2 => degradation
   rate = gamma3 * SOX2
   GO:0030163
9. J8: targetGene => Protein
   modifiers: OCT4_SOX2 (raises the rate), NANOG (lowers the rate)
   rate = (g1 * OCT4_SOX2 + eta7) / (1 + eta7 / f + h1 * OCT4_SOX2 + h2 * OCT4_SOX2 * NANOG)
   GO:0010467
10. J9: Protein => degradation
   rate = gamma4 * Protein
   GO:0030163

Parameters
eta1 = 0.0001; a1 = 1; a2 = 0.01; a3 = 0.2; f = 1000; b1 = 0.0011; b2 = 0.001; b3 = 0.0007; gamma1 = 1; eta5 = 0.0001; e1 = 0.005; e2 = 0.1
f2 = 0.000995; f1 = 0.001; f3 = 0.01; gamma2 = 1; k1c = 0.05; k2c = 0.001; k3c = 5; eta3 = 0.0001; c1 = 1; c2 = 0.01; c3 = 0.2; d1 = 0.0011
d2 = 0.001; d3 = 0.0007; gamma3 = 1; g1 = 0.1; eta7 = 0.0001; h1 = 0.0019; h2 = 0.05; gamma4 = 0.01